Pathway figure: The elements and downstream targets of the cAMP/protein kinase A (PKA) pathway in C
Paper: Roles of Different Signaling Pathways in Cryptococcus neoformans Virulence. Fawad Mahmood, et al. J Fungi (Basel). 2024 Nov;10(11). PMC11595439, F1

Caption: A model of the elements and downstream targets of the cAMP/protein kinase A (PKA) pathway in C. neoformans. The components upstream of the intended pathway are associated with the cell membrane and respond to external signals such as glucose and amino acids [39,49]. The components include the G-protein-coupled receptor Gpr4, a regulator of G-protein signaling Crg2, a Gbeta-like/RACK1 homolog Gib2, and the G-protein alpha subunit Gpa1 [46,49]. Together, these proteins drive the activity of adenylyl cyclase (Cac1) and the Aca1 protein, as well as CO2/HCO3−, ultimately affecting cAMP levels [40]. Additionally, phosphodiesterases (Pde1/2) can reduce cAMP levels, and signals can also modulate the function of protein kinase A (PKA) by affecting the levels of cAMP, which binds the regulatory subunit (Pkr1) and causes it to dissociate from the catalytic subunits Pka1 and Pka2 [21,50]. Transcription factors Rim101 and Nrg1 regulate some of these processes, although not all direct connections are recognized in every case [51]. This pathway is illustrated by arrows from Pka1, with the potential involvement of other regulatory factors suggested by the protein marked with a question mark
